(-)-lactol (cpd25486) in ModelSEED biochemistry

formula C20H24O6, charge 0, mass 360.0; SMILES COc1cc(C[C@H]2COC(O)[C@@H]2Cc2ccc(O)c(OC)c2)ccc1O; InChIKey AQTZWMJGAOIWFV-VKWYCSODSA-N

Synonyms: (3R,4R)-3,4-bis(4-hydroxy-3-methoxybenzyl)tetrahydro-2-furanol; (3R,4R)-3,4-bis[(4-hydroxy-3-methoxyphenyl)methyl]oxolan-2-ol

MetaCyc CPD-8911

Formed in:
- NAD + Secoisolariciresinol <=> NADH + H+ + (-)-lactol (rxn25065, EC 1.1.1.-)
Consumed in:
- NAD + (-)-lactol <=> NADH + H+ + Matairesinol (rxn25066, EC 1.1.1.-)